Metergoline
Cavia porcellus, Comparative Toxicogenomics Database, MeSH D008711

Metergoline binds to protein:
- HTR1B (PMID 11888550)

Effects on cell and tissue processes:
- Metergoline inhibits the reaction [5-Methoxytryptamine results in increased negative regulation of colon smooth muscle contraction], in Colon (PMID 7556392)
- Metergoline inhibits the reaction [Serotonin results in increased negative regulation of colon smooth muscle contraction], in Colon (PMID 7556392)
